Organism: Homo sapiens

Regulation collected from pathway and interaction resources:
- AR (Androgen receptor) regulates transcription of [this gene product] [HTRIdb; PMID 20610535]
- HIF1A (Hypoxia-inducible factor 1-alpha) regulates transcription of [this gene product] [HTRIdb; PMID 19828020]

Intercellular roles and location: intracellular, transmembrane

Target: TMCC1
Identifier: O94876
Protein name: Transmembrane and coiled-coil domains protein 1